DAB2
Type: protein
Organism: Homo sapiens
Identifier: P98082
Protein name: Disabled homolog 2

Curated causal relations that act on it:
1. AP-2 complex (complex: AP2A2, AP2S1, AP2B1, AP2M1) up-regulates the activity of DAB2 by binding.
  Evidence (PMID 11247302; Homo sapiens, HFF-1 cell, HeLa cell): Dab2 is alternatively spliced and its localization depends on a region of the protein that contains two DPF motifs that are present in the p96 Dab2 protein and absent in the p67 splice variant. This region is sufficient to confer Dab2 binding to the alpha‐adaptin subunit of the clathrin adaptor protein, AP‐2. These findings suggest that in addition to previously reported signal-transduction functions, Dab2 could also act as an adaptor protein that may regulate protein trafficking.
2. VHL (von Hippel-Lindau disease tumor suppressor) increases the expression of DAB2 by transcriptional regulation (indirect).
  Evidence (PMID 15824735; Homo sapiens, renal cell carcinoma cell): three of the nine targets had been identified previously as candidate TSGs (DOC-2/DAB2, CDKN1C and SPARC) and all were upregulated by wild-type pVHL.
3. PRKCD (Protein kinase C delta type) down-regulates DAB2 by phosphorylation at Ser24 (QAAPKAPsKKEKKKG).
  Evidence (PMID 15280374; Homo sapiens, T-lymphocyte): Mutational analysis revealed that a dab2 ser(24) phosphorylation mutant (s24a) abrogated the inhibitory function of dab2.
  Evidence (PMID 10542228; Homo sapiens): Mutational analysis revealed that a dab2 ser(24) phosphorylation mutant (s24a) abrogated the inhibitory function of dab2.
4. PRKCB (Protein kinase C beta type) acts, with unknown effect, on DAB2 by phosphorylation at Ser24 (QAAPKAPsKKEKKKG).
  Evidence (PMID 10542228; Chlorocebus aethiops, COS cell): We have mapped the TPA-induced DOC-2/DAB2 protein phosphorylation site to Ser24, which appears to modulate the DOC-2/DAB2 inhibition of AP-1 transcription activity. Results indicate that phosphorylation of Ser24 is mediated by PKCbetaII, PKC_, and PKCdelta, but not CKII. This suggests that the PKC phosphorylation of Ser24 in DOC-2/DAB2 may be an underlying mechanisms for its tumor-suppressive function.
5. PRKCD (Protein kinase C delta type) acts, with unknown effect, on DAB2 by phosphorylation at Ser24 (QAAPKAPsKKEKKKG).
  Evidence (PMID 10542228; Chlorocebus aethiops, COS cell): We have mapped the TPA-induced DOC-2/DAB2 protein phosphorylation site to Ser24, which appears to modulate the DOC-2/DAB2 inhibition of AP-1 transcription activity. Results indicate that phosphorylation of Ser24 is mediated by PKCbetaII, PKC_, and PKCdelta, but not CKII. This suggests that the PKC phosphorylation of Ser24 in DOC-2/DAB2 may be an underlying mechanisms for its tumor-suppressive function.
6. PRKCG (Protein kinase C gamma type) acts, with unknown effect, on DAB2 by phosphorylation at Ser24 (QAAPKAPsKKEKKKG).
  Evidence (PMID 10542228; Chlorocebus aethiops, COS cell): We have mapped the TPA-induced DOC-2/DAB2 protein phosphorylation site to Ser24, which appears to modulate the DOC-2/DAB2 inhibition of AP-1 transcription activity. Results indicate that phosphorylation of Ser24 is mediated by PKCbetaII, PKC_, and PKCdelta, but not CKII. This suggests that the PKC phosphorylation of Ser24 in DOC-2/DAB2 may be an underlying mechanisms for its tumor-suppressive function.